Reaction: triacylglycerol acylhydrolase
KEGG reaction R01369

[Equation]
Triacylglycerol + H2O <=> Diacylglycerol + Carboxylate

[Compounds]
H2O (C00001, H2O)
Carboxylate (C00060, CO2R)
Diacylglycerol (C00165, C5H6O5R2)
Triacylglycerol (C00422, C6H5O6R3)

[Substrate-product pairs]
Carboxylate / Triacylglycerol (RC00020)
Diacylglycerol / Triacylglycerol (RC00041)

[Enzymes]
triacylglycerol lipase (EC 3.1.1.3)
lipoprotein lipase (EC 3.1.1.34)
hormone-sensitive lipase (EC 3.1.1.79)

[Comment]
general reaction
also hydrolyzing at sn-1 position

[Cross-references]
RHEA: 12047 33274
